Pathway figure: A Leak Pathway for Luminal Protons in Endosomes Drives Oncogenic Signaling in Glioblastoma
Paper: A Leak Pathway for Luminal Protons in Endosomes Drives Oncogenic Signaling in Glioblastoma. Kalyan C. Kondapalli, et al. Nat Commun. 2015;6:6289-6289. PMC4354686, F8

Caption: (A) Endosomal acidification is regulated by the V-ATPase, which pumps protons into the endosome lumen, and NHE9, which allows for proton movement out of the endosome via exchange with Na+ or K+. The endosome is alkalinized when there is proton leakage as a result of increased NHE9 expression or activity, and inversely acidified when there is a loss of NHE9 function. (B) Endosomes are trafficked through a series of pH-defined compartments that can lead either to i) recycling back to the plasma membrane, or ii) degradation within the lysosome. Luminal pH could regulate the activity of acid hydrolases and/or the sorting of endosomes along distinct pathways. A major fate of endocytosed EGFR under high ligand conditions is delivery to lysosomes for degradation. The model proposes that endosomal alkalization resulting from increased NHE9 activity diverts EGFR trafficking away from lysosomes and thus increases its membrane persistence. This results in activation of oncogenic downstream signals that lead to increased cell migration and tumorigenesis.
